Ortholog: pyochelin biosynthesis protein PchC
KEGG ortholog K12242
Symbol: pchC

## Functional classification
  KEGG Orthology (KO) > Brite Hierarchies > Protein families: metabolism > Polyketide biosynthesis proteins
  Polyketide biosynthesis proteins > Nonribosomal peptide tailoring proteins > Thioesterase

## Genes in model organisms
  Pseudomonas aeruginosa PAO1: pchC

## Cross-references
  COG: COG3208

## References
  Serino L et al. Biosynthesis of pyochelin and dihydroaeruginoic acid requires the iron-regulated pchDCBA operon in Pseudomonas aeruginosa. J Bacteriol 179:248-57 (1997) PMID:8982005
